A drug

[Properties]
  Formula: C10H15N5O3
  Exact mass: 253.1175
  Mol weight: 253.2578

[Efficacy]
  Antiviral, DNA polymerase inhibitor

[Targets]
  DNA polymerase

This drug is Omaciclovir (USAN/INN).
KEGG drug D05250

[Comment]
  Acyclovir type
  Treatment of herpes zoster

[Cross-references]
  CAS:
  124265-89-0
  PubChem:
  ChEMBL:
  LigandBox:
